EC 1.14.13.149: phenylacetyl-CoA 1,2-epoxidase

Reaction catalysed:
- phenylacetyl-CoA + NADPH + O2 + H(+) = 2-(1,2-epoxy-1,2-dihydrophenyl)acetyl-CoA + NADP(+) + H2O
Other names: phenylacetyl-CoA monooxygenase
Comments:
- Part of the aerobic pathway of phenylacetate catabolism in Escherichia coli and Pseudomonas putida.
- Formerly EC 1.14.13.n9.
Class: Oxidoreductases (EC 1.-.-.-) > Acting on paired donors, with incorporation or reduction of molecular oxygen. The oxygen incorporated need not be derived from O2 (EC 1.14.-.-) > With NADH or NADPH as one donor, and incorporation of one atom of oxygen (EC 1.14.13.-)
Rhea reactions: phenylacetyl-CoA + NADPH + O2 + H(+) = 2-(1,2-epoxy-1,2-dihydrophenyl)acetyl-CoA + NADP(+) + H2O (RHEA:32171)
Cofactors recorded on its proteins: Fe cation (1)
Pathways recorded on its proteins:
- Aromatic compound metabolism; phenylacetate degradation (1)

Swiss-Prot proteins (1 in 1 organisms):
- Escherichia coli (strain K12): paaA (P76077)
